Blood group systems biosynthesis

Organism: Homo sapiens
Source: Reactome R-HSA-9033658; GO: oligosaccharide biosynthetic process (GO:0009312)

Parent pathway: Carbohydrate metabolism
Child pathways:
- ABO blood group biosynthesis
- Lewis blood group biosynthesis
- Rhesus blood group biosynthesis

The association between blood type and disease has been studied since the beginning of the 20th Century (Anstee 2010, Ewald & Sumner 2016). Landsteiner's discovery of blood groups in 1900 was based on agglutination patterns of red blood cells when blood types from different donors were mixed (Landsteiner 1931, Owen 2000, Tan & Graham 2013). His work is the basis of routine compatibility testing and transfusion practices today. The immune system of patients receiving blood transfusions will attack any donor red blood cells that contain antigens that differ from their self-antigens. Therefore, matching blood types is essential for safe blood transfusions. Landsteiner's classification of the ABO blood groups confirmed that antigens were inherited characteristics. In the 1940s, it was established that the specificity of blood group antigens was determined by their unique oligosaccharide structures. Since then, exponential advances in technology have resulted in the identification of over 300 blood group antigens, classified into more than 35 blood group systems by the International Society of Blood Transfusion (ISBT) (Storry et al. 2016).
Blood group antigens comprise either a protein portion or oligosaccharide sequence attached on a glycolipid or glycoprotein. The addition of one or more specific sugar molecules to this oligosaccharide sequence at specific positions by a variety of glycosyltransferases results in the formation of mature blood group antigens. The genes that code for glycosytransferases can contain genetic changes that produce antigenic differences, resulting in new antigens or loss of expression. Blood group antigens are found on red blood cells (RBCs), platelets, leukocytes, and plasma proteins and also exist in soluble form in bodily secretions such as breast milk, seminal fluid, saliva, sweat, gastric secretions and urine. Blood groups are implicated in many diseases such as those related to malignancy (Rummel & Ellsworth 2016), the cardiovascular system (Liumbruno & Franchini 2013), metabolism (Meo et al. 2016, Ewald & Sumner 2016) and infection (Rios & Bianco 2000, McCullough 2014). The most important and best-studied blood groups are the ABO, Lewis and Rhesus systems. The biosynthesis of the antigens in these systems is described in this section.
References, PMID: 26875891, 10880463, 24120598, 17755773, 28031957, 29093749, 10791886, 23716146, 25696886, 20308598, 27599872

Genes (sub-pathways included) (20): ABO, B3GALT1, B3GALT2, B3GALT4, B3GALT5, B4GALNT2, FUT1, FUT2, FUT3, FUT4, FUT5, FUT6, FUT7, FUT9, RHCE, RHD, ST3GAL3, ST3GAL4, ST3GAL6, ST6GALNAC6